PCDHA1: pathway-derived functional interactions
Reactome functional interaction network. Organism: Homo sapiens.

PCDHA1 is acted on by [catalysis, same complex, shared input] CTNNB1.
PCDHA1 is functionally linked, without direction, to [same complex, shared input] ACTA1, ACTA2, ACTB, ACTBL2, ACTC1, ACTG1, ACTG2, CTNNA2.
PCDHA1 is functionally linked, without direction, to [same complex] CTNNA1, CTNNA3, CTNNAL1.
PCDHA1 is functionally linked, without direction, to [shared input] CDH1, CDH10, CDH11, CDH12, CDH13, CDH15, CDH16, CDH17, CDH18, CDH19, CDH20, CDH22, CDH23, CDH24, CDH3, CDH4, CDH5, CDH6, CDH7, CDH8, CDH9, CDHR1, CDHR2, CELSR1, CELSR2, CELSR3, DCHS1, FAT1, FAT2, PCDH1, PCDH10, PCDH11X, PCDH11Y, PCDH12, PCDH15, PCDH20, PCDH7, PCDH8, PCDH9, PCDHA10, PCDHA11, PCDHA12, PCDHA13, PCDHA2, PCDHA3, PCDHA4, PCDHA5, PCDHA6, PCDHA7, PCDHA8, PCDHA9, PCDHAC1, PCDHAC2, PCDHB1, PCDHB10, PCDHB11, PCDHB12, PCDHB13, PCDHB14, PCDHB15, PCDHB16, PCDHB2, PCDHB3, PCDHB4, PCDHB5, PCDHB6, PCDHB7, PCDHB8, PCDHGA1, PCDHGA10, PCDHGA11, PCDHGA12, PCDHGA2, PCDHGA3, PCDHGA5, PCDHGA6, PCDHGA7, PCDHGA8, PCDHGB1, PCDHGB2, PCDHGB4, PCDHGB6, PCDHGB7, PCDHGC3, PCDHGC4, PCDHGC5.